Curated chemical-gene interactions, Comparative Toxicogenomics Database
Organism: organism not stated

The compound results in decreased activity of protein:
- ACHE, BCHE (PMID 20412789)

The compound results in increased phosphorylation of protein:
- ACHE, BCHE (PMID 20412789)

Interactions in context:
- PON1 protein affects the metabolism of the compound (PMID 16353344)

Compound: Organophosphates (MeSH D010755)
